Category: Mammary gland
Organism: Homo sapiens
Source: UniProt tissue, tissue

Members (115):
ACACB, ACTR3C, AGR2, AKAP13, AKR1A1, AKR1C1, AKR1C3, APOL2, APOL3, APOL4, APOL6, ARAP1, ARFGEF3, ARG2, ARHGEF5, ARRDC3, BARX2, BIVM, C1D, CACUL1, CCDC134, CCL28, CEACAM19, CEL, CHST8, CHST9, CHSY1, CLCA2, CLEC12B, CTAGE3P, CTAGE4, CXCL13, CYP2A13, CYP4Z1, CYP4Z2P, DGAT2, DPH1, DUSP23, ECM2, EDC3, EHF, ELF3, ELF5, EMILIN1, ESR2, FASN, FBN3, FLG, FLG2, GABBR1
GALNT12, GALNT14, GALNT15, GRHL2, GSDMA, HEMK2, HPSE2, HSD17B6, ITIH5, KCTD1, KLK7, LIPA, LMBR1L, LPO, MEPCE, MMP19, MRPL17, NAV2, NBPF12, NBPF8, NCOA7, NLRX1, NTN4, OCIAD1, OSBPL3, PCOLCE2, PDCD2L, PI15, PIN4, PKD1L2, PLIN1, PLVAP, POFUT2, PPIAL4A, PTHLH, RBM11, RHOXF1, RTN4RL1, RTN4RL2, RXFP3, SCGB3A1, SDAD1, SEMA3F, SH3GLB2, SLC10A6, SLC17A2, SLC28A3, SLC34A2, SLC35B2, SLC51A
SLC51B, SLC5A5, SLC6A14, SLC7A3, SPDEF, SPEN, SPPL2B, STK33, SUSD2, TMEM205, TNKS2, TRARG1, TRIM16, UGT2B17, YJEFN3